Relations of Homo sapiens E2F1 in PhosphoSitePlus, through Pathway Commons

E2F1 has its phosphorylation controlled by ATM [PMID 11459832, 22184068, 27903963]; ATR [PMID 11459832, 22184068, 27903963]; CDK1 [PMID 8087847, 20616879, 26724859, 27175585, 27903963, 27935805 and 4 more]; CDK7 [PMID 10428966, 17050006, 18794805, 20447425, 20616879, 27903963 and 2 more]; CDK8 [PMID 18669648, 19690332, 20616879, 22424773, 22496350, 22617229 and 10 more]; CHEK2 [PMID 12717439, 20603083, 22184068, 22496350, 27903963, 30361254 and 3 more]; GSK3B [PMID 10428966, 17050006, 18794805, 20447425, 20616879, 27903963 and 2 more]; MAP3K7 [PMID 8087847, 20616879, 26724859, 27903963, 27935805, 29264472 and 3 more]; MAPK11 [PMID 10428966, 17050006, 18794805, 20447425, 20616879, 27903963 and 2 more]; PRKACA [PMID 12717439, 20603083, 22184068, 22496350, 27903963, 30361254 and 3 more]; TBK1 [PMID 8087847, 20616879, 26724859, 27175585, 27903963].